Possible Homo sapiens genes, matched automatically to the figure's text: HK2, HIF1A, BAD, LTA

Caption: LT-α promotes aerobic glycolysis (AG) and M1 polarization in macrophages by activating the NF-κB signaling pathway. The M1-polarized macrophages then secrete soluble cytokines that induce AG in nucleus pulposus (NP) cells, thereby promoting apoptosis and inhibiting NP cell proliferation, migration, and invasion
Paper: LT-α Facilitates the Aerobic Glycolysis and M1 Polarization of Macrophages by Activating the NF-κB Signaling Pathway in Intervertebral Disc Degeneration. Chensheng Qiu, et al. J Inflamm Res. 2025;18(NA). PMC11930265, F9
Pathway figure: LTA promotes aerobic glycolysis (AG) and M1 polarization in macrophages by activating the NFKB signaling pathway
